L-threonine degradation I (MetaCyc pathway; reactions matched in BKMS-react)

1. ATP + propanoate = ADP + propanoyl phosphate
   enzyme: acetate kinase (EC 2.7.2.1) [Escherichia coli K-12 ackA, eutP, eutQ; Bacillus subtilis subsp. subtilis str. 168 ackA]; branched-chain-fatty-acid kinase (EC 2.7.2.14); propionate kinase (EC 2.7.2.15) [Escherichia coli K-12 tdcD]; fatty acid kinase (EC 2.7.2.18); formate kinase (EC 2.7.2.6); butyrate kinase (EC 2.7.2.7) [Bacillus subtilis subsp. subtilis str. 168 buk]
   note: natural substrates
   ids: KEGG R01353; MetaCyc PROPKIN-RXN; SABIO-RK 1558; BRENDA BR48584
2. propanoyl-CoA + phosphate = CoA + propanoyl phosphate
   enzyme: phosphate butyryltransferase (EC 2.3.1.19) [Bacillus subtilis subsp. subtilis str. 168 yqiS]; phosphate propanoyltransferase (EC 2.3.1.222); phosphate acetyltransferase (EC 2.3.1.8) [Escherichia coli K-12 eutD, pta; Bacillus subtilis subsp. subtilis str. 168 pta]
   note: natural substrates
   ids: KEGG R00921; MetaCyc PTAALT-RXN; BRENDA BR50416
3. L-threonine = 2-aminobut-2-enoate + H2O
   enzyme: threonine ammonia-lyase (EC 4.3.1.19) [Homo sapiens SDS, SDSL; Mus musculus Sds, Sdsl; Saccharomyces cerevisiae S288C CHA1, ILV1; Escherichia coli K-12 ilvA, tdcB; Arabidopsis thaliana OMR1; Bacillus subtilis subsp. subtilis str. 168 ilvA]; no enzyme assigned
   note: natural substrates
   ids: MetaCyc RXN-15122; BRENDA BR50836
4. 2-oxobutyrate + CoA = propionyl-CoA + formate
   enzyme:  (EC 2.3.1); formate C-acetyltransferase (EC 2.3.1.54) [Escherichia coli K-12 pflB, tdcE]
   note: natural substrates
   ids: KEGG R06987; MetaCyc KETOBUTFORMLY-RXN; BRENDA BS321064
5. 2-aminobut-2-enoate = 2-iminobutanoate
   enzyme:  (EC SPONTANEOUS); 1-aminocyclopropane-1-carboxylate deaminase (EC 3.5.99.7) [Arabidopsis thaliana DCD]; threonine ammonia-lyase (EC 4.3.1.19) [Homo sapiens SDS, SDSL; Mus musculus Sds, Sdsl; Saccharomyces cerevisiae S288C CHA1, ILV1; Escherichia coli K-12 ilvA, tdcB; Arabidopsis thaliana OMR1; Bacillus subtilis subsp. subtilis str. 168 ilvA]; cystathionine gamma-lyase (EC 4.4.1.1) [Homo sapiens CTH; Mus musculus Cth; Saccharomyces cerevisiae S288C CYS3; Arabidopsis thaliana DES1; Bacillus subtilis subsp. subtilis str. 168 mccB]; homocysteine desulfhydrase (EC 4.4.1.2) [Homo sapiens CTH; Mus musculus Cth; Bacillus subtilis subsp. subtilis str. 168 mccB]
   note: natural substrates
   ids: MetaCyc RXN-15121; BRENDA BR50837
6. 2-iminobutanoate + H2O = 2-oxobutanoate + NH3
   enzyme: 2-iminobutanoate/2-iminopropanoate deaminase (EC 3.5.99.10) [Homo sapiens RIDA; Mus musculus Rida; Escherichia coli K-12 ridA; Arabidopsis thaliana RIDA; Bacillus subtilis subsp. subtilis str. 168 ridA]; 1-aminocyclopropane-1-carboxylate deaminase (EC 3.5.99.7) [Arabidopsis thaliana DCD]; threonine ammonia-lyase (EC 4.3.1.19) [Homo sapiens SDS, SDSL; Mus musculus Sds, Sdsl; Saccharomyces cerevisiae S288C CHA1, ILV1; Escherichia coli K-12 ilvA, tdcB; Arabidopsis thaliana OMR1; Bacillus subtilis subsp. subtilis str. 168 ilvA]; cystathionine gamma-lyase (EC 4.4.1.1) [Homo sapiens CTH; Mus musculus Cth; Saccharomyces cerevisiae S288C CYS3; Arabidopsis thaliana DES1; Bacillus subtilis subsp. subtilis str. 168 mccB]; homocysteine desulfhydrase (EC 4.4.1.2) [Homo sapiens CTH; Mus musculus Cth; Bacillus subtilis subsp. subtilis str. 168 mccB]
   note: natural substrates
   ids: MetaCyc RXN-15123; BRENDA BR49538
Gene names in square brackets are Swiss-Prot proteins with that EC number.